A drug

Properties:
  Formula: C17H22N4O3
  Exact mass: 330.1692
  Mol weight: 330.38

Efficacy:
  Vasodilator

Name of this drug: Pirsidomine (USAN/INN)
KEGG drug D05517

Comment:
  nitric oxide donor

Cross-references:
  CAS: 132722-74-8
  PubChem: 47207186
  LigandBox: D05517
  NIKKAJI: J447.822C J501.102G
